Regulon: CtsR regulon
Organism: Oceanobacillus iheyensis HTE831
Source: RegPrecise 3
Regulator type: Transcription factor
Regulation mode: repressor
Size: 7 genes in 3 operons
Method: comparative genomics reconstruction; positions are relative to the first gene's start codon
Biological process: Heat shock response
Effector: Heat shock
Regulator family: CtsR
Regulator locus tag: OB0090
Regulog: CtsR - Bacillales

Regulated operons:
Operon ctsR-mcsA-mcsB-clpC-radA
  Site: AGTCAAA-(3)-AGTCAAA at -61 (score 8.5)
  ctsR (OB0090): Transcriptional repressor of class III stress genes, CtdR fsmily
  mcsA (OB0091): Modulator of heat shock repressor CtsR, McsA
  mcsB (OB0092): Tyrosine kinase McSB, modulator of heat shock repressor CtsR
  clpC (OB0093): class III stress response-related ATPase, AAA+ superfamily
  radA (OB0094): DNA repair protein RadA
Operon clpP
  Site: TTTGACC-(3)-ATTGACC at -89 (score 0.6)
  clpP (OB2456): ATP-dependent Clp protease proteolytic subunit (EC 3.4.21.92)
Operon clpE
  Site: AGTCAAA-(3)-AGTCAAA at -106 (score 8.5)
  clpE (OB0881): ATP-dependent Clp protease (class III stress gene)
